Caption: Anatomical model of the amygdala circuitry for fear conditioning. Contextual CS converges with footshock US in LA and/or B (dotted thin lines). Contextual CS-US information courses through CeA en route to downstream fear response structures by way of B for freezing (dotted thick line). Auditory CS comes into association with the US in LA (solid thin lines). Auditory CS-US information is relayed to CeA directly (solid thick lines), as well as to the pathway that travels through CeA via B. The direct pathway to CeA neurons from LA partially mediates USV responses regardless of CS modality.
Paper: Selective Neurotoxic Lesions of Basolateral and Central Nuclei of the Amygdala Produce Differential Effects on Fear Conditioning. Ja Wook Koo, et al. J Neurosci. 2004 Sep 1;24(35):7654-7662. PMC6729625, F6
Pathway figure: Selective Neurotoxic Lesions of Basolateral and Central Nuclei of the Amygdala Produce Differential Effects on Fear Conditioning
